Curated chemical-gene interactions, Comparative Toxicogenomics Database
Organism: Mus musculus

Effects on cell and tissue processes:
- alvocidib promotes the reaction [the compound results in increased apoptotic process], in Bone Marrow, Cell Line (PMID 20206141)
- the compound results in increased apoptotic process, in Bone Marrow, Cell Line (PMID 20206141)

Compound: PBOX-6 (MeSH C418868)
